Ligand: minimised relaxin-3 analogue 2
Type: peptide

Targets:
- RXFP3 [RXFP3] (agonist, full agonist; pEC50 8.4-10.4; human; PMID 22257012)
- RXFP3 [RXFP3] (agonist, full agonist; pKi 7.9; human; PMID 22257012, 28864207)
- RXFP4 [RXFP4] (agonist, full agonist; pIC50 7.7; human; PMID 22257012, 31780677)
- RXFP4 [RXFP4] (agonist, full agonist; pKi 7.1; human; PMID 22257012, 31780677)